BARX1: pathway-derived functional interactions
Reactome functional interaction network. Organism: Homo sapiens.

BARX1 is acted on by [expression control] CTBP2.